A biochemical reaction

Equation
H2O + G00010 <=> D-Glucose + G00011

Compounds
* H2O (C00001, H2O)
* D-Glucose (C00031, C6H12O6)

Pathways
* N-Glycan biosynthesis (map00510)
* Metabolic pathways (map01100)

Modules
* N-glycan precursor trimming (M00073)
* N-glycan biosynthesis, high-mannose type (M00074)

The reaction described above: GlcMan9GlcNAc2-[protein] 3-alpha-glucohydrolase (configuration-inverting)
KEGG reaction R05981

Enzymes
* mannosyl-oligosaccharide alpha-1,3-glucosidase (EC 3.2.1.207)

Orthologs
* mannosyl-oligosaccharide alpha-1,3-glucosidase (GANAB, K05546): human GANAB; budding yeast ROT2; Arabidopsis RSW3

Cross-references
* RHEA: 56003
